Organism: Homo sapiens

Regulation collected from pathway and interaction resources:
Binding partners, no direction known: MTUS2 [HuRI, IntAct; PMID 31515488, 32296183]; TAF10 [DIP, HINT, HPRD, Lit-BM-17, Wang; PMID 23292512, 7729427, 30442764, 33795473, 33958484, 36201575, 38127763]; TAF11 [BioGRID, DIP, HINT, HPRD, Lit-BM-17, SPIKE, Wang; PMID 9695952, 7729427, 29111974, 30442764, 33795473, 33958484, 36201575, 38127763, 17145710]; TAF12 [HINT, Wang; PMID 30442764, 33795473, 33958484, 33961781, 36201575, 38127763]; TAF4 [HINT, Wang; PMID 33795473, 33958484, 36201575, 38127763]; TBP [DIP, HINT, HPRD, Wang; PMID 7729427, 19240132, 29111974, 33795473]

Intercellular roles and location: intracellular

Target: TAF13
Identifier: Q15543
Protein name: Transcription initiation factor TFIID subunit 13